EC 2.7.1.21: thymidine kinase (BRENDA) (part 4 of 8)
Reaction: ATP + thymidine = ADP + dTMP

Protein in Human alphaherpesvirus 1: i.e. HSV-1, acyclovir-sensitive strain KOS, genetic polymorphism [Frobert 2005]; studied in [Prichard 2006, Perez-Perez 2005, Stepanenko 2011]; TK (P03176) [Wang 2007a, Balzarini 2009]; TK (Q9QNF7) [Saijo 2008]
Reaction and mechanism in Human alphaherpesvirus 1: ATP + thymidine = ADP + dTMP (the amino acid residues at positions 51, 83, and 185 are important for enzyme activity) [Frobert 2005]
Natural substrates and products in Human alphaherpesvirus 1: ATP + acyclovir -> ADP + acyclovir phosphate (drug activation by phosphorylation, some naturally occurring mutations lead to inability of acyclovir phosphorylation and thus resistance against the drug) [Frobert 2005]; ATP + thymidine -> ADP + thymidine 5'-phosphate [Frobert 2005]
Substrates and products in Human alphaherpesvirus 1: ATP + acyclovir -> ADP + acyclovir phosphate (drug activation by phosphorylation) [Frobert 2005]; the type II thymidine kinase ecoded by cowpox virus exhibits a more limited substrate specificity than the type I thymidine kinase encoded by HSV-1 [Prichard 2006]; ATP + 1-(beta-D-arabinofuranosyl)thymine -> ADP + 1-(beta-D-arabinofuranosyl)thymine 5'-phosphate [Perez-Perez 2005]; ATP + 2'-deoxythymidine -> ADP + 2'-deoxythymidine 5'-phosphate [Perez-Perez 2005]; ATP + thymidine -> ADP + thymidine 5'-phosphate [Balzarini 2009]; ATP + (E)-5-(2-bromovinyl)-2'-deoxyuridine -> ADP + (E)-5-(2-bromovinyl)-2'-deoxyuridine 5'-phosphate [Stepanenko 2011]; ATP + 2',3'-dideoxycytidine -> ADP + 2',3'-dideoxycytidine 5'-phosphate [Stepanenko 2011]; ATP + 2',3'-dideoxydehydrothymidine -> ADP + 2',3'-dideoxydehydrothymidine 5'-phosphate [Stepanenko 2011]; ATP + 3'-deoxy-2',3'-didehydrothymidine -> ADP + 3'-deoxy-2',3'-didehydrothymidine 5'-phosphate [Stepanenko 2011]; ATP + 3'-deoxythymidine -> ADP + 3'-deoxythymidine 5'-phosphate [Stepanenko 2011]; ATP + 3'-fluoro-3'-deoxythymidine -> ADP + 3'-fluoro-3'-deoxythymidine 5'-phosphate [Stepanenko 2011]; ATP + 9-(1,3-dihydroxy-2-propoxymethyl)guanine -> ADP + 9-(1,3-dihydroxy-2-propoxymethyl)guanine 5'-phosphate [Stepanenko 2011]; ATP + 9-[(hydroxyethoxy)methyl]guanine -> ADP + 9-[(hydroxyethoxy)methyl]guanine 5'-phosphate [Stepanenko 2011]; ATP + acyclovir -> ADP + acyclovir 5'-phosphate [Stepanenko 2011]; ATP + beta-L-2',3'-dideoxy-3'-thiacytidine -> ADP + beta-L-2',3'-dideoxy-3'-thiacytidine 5'-phosphate [Stepanenko 2011]; ATP + thymidine -> ADP + dTMP [Stepanenko 2011]
Cofactors in Human alphaherpesvirus 1: ATP [Frobert 2005, Balzarini 2009]
Metals and ions in Human alphaherpesvirus 1: Mg2+ [Frobert 2005]
Inhibitors (-) in Human alphaherpesvirus 1: (2Z)-4-(5-methyl-2,4-dioxo-3,4-dihydropyrimidin-1(2H)-yl)but-2-en-1-yl 3,3-dimethylbutanoate (IC50: above 0.5 mM) [Perez-Perez 2005]; (2Z)-4-(5-methyl-2,4-dioxo-3,4-dihydropyrimidin-1(2H)-yl)but-2-en-1-yl benzoate (IC50: above 0.5 mM) [Perez-Perez 2005]; (2Z)-4-(5-methyl-2,4-dioxo-3,4-dihydropyrimidin-1(2H)-yl)but-2-en-1-yl diphenylacetate (IC50: 0.281 mM) [Perez-Perez 2005]; (2Z)-4-(5-methyl-2,4-dioxo-3,4-dihydropyrimidin-1(2H)-yl)but-2-en-1-yl dodecanoate (IC50: above 0.5 mM) [Perez-Perez 2005]; (2Z)-4-(5-methyl-2,4-dioxo-3,4-dihydropyrimidin-1(2H)-yl)but-2-en-1-yl heptanoate (IC50: 0.42 mM) [Perez-Perez 2005]; (2Z)-4-(5-methyl-2,4-dioxo-3,4-dihydropyrimidin-1(2H)-yl)but-2-en-1-yl pivalate (IC50: above 0.5 mM) [Perez-Perez 2005]; (4E)-N-(diphenylmethyl)-6-(5-methyl-2,4-dioxo-3,4-dihydropyrimidin-1(2H)-yl)hex-4-enamide (IC50: above 0.5 mM) [Perez-Perez 2005]; (4E)-N-[cyano(phenyl)methyl]-6-(5-methyl-2,4-dioxo-3,4-dihydropyrimidin-1(2H)-yl)hex-4-enamide (IC50: above 0.5 mM) [Perez-Perez 2005]; 1-[(2Z)-4-(4-benzylpiperazin-1-yl)but-2-en-1-yl]-5-methylpyrimidine-2,4(1H,3H)-dione (IC50: 0.18 mM) [Perez-Perez 2005]; 1-[(2Z)-4-(benzylamino)but-2-en-1-yl]-5-methylpyrimidine-2,4(1H,3H)-dione (IC50: 0.057 mM) [Perez-Perez 2005]; 1-[(2Z)-4-(benzyloxy)but-2-en-1-yl]-5-methylpyrimidine-2,4(1H,3H)-dione (IC50: above 0.5 mM) [Perez-Perez 2005]; 1-[(2Z)-4-(dibenzylamino)but-2-en-1-yl]-5-methylpyrimidine-2,4(1H,3H)-dione (IC50: 0.0035 mM) [Perez-Perez 2005]; 1-[(2Z)-4-(trityloxy)but-2-en-1-yl]-5,6-dihydrothymine (IC50: above 0.5 mM) [Perez-Perez 2005]; 1-[(2Z)-4-hydroxybut-2-en-1-yl]-5-methylpyrimidine-2,4(1H,3H)-dione (IC50: 0.224 mM) [Perez-Perez 2005]; 1-[2,3-dihydroxy-4-(trityloxy)butyl]-5-methylpyrimidine-2,4(1H,3H)-dione (IC50: 0.013 mM) [Perez-Perez 2005]; 1-[3-hydroxy-4-(trityloxy)butyl]-5-methylpyrimidine-2,4(1H,3H)-dione (IC50: 0.0012 mM) [Perez-Perez 2005]; 2-(4-chlorophenyl)-N-[(2Z)-4-(5-methyl-2,4-dioxo-3,4-dihydropyrimidin-1(2H)-yl)but-2-en-1-yl]acetamide (IC50: 0.198 mM) [Perez-Perez 2005]; 2-biphenyl-4-yl-N-[(2Z)-4-(5-methyl-2,4-dioxo-3,4-dihydropyrimidin-1(2H)-yl)but-2-en-1-yl]acetamide (IC50: 0.119 mM) [Perez-Perez 2005]; 4-(5-methyl-2,4-dioxo-3,4-dihydropyrimidin-1(2H)-yl)-N-tritylbutanamide (IC50: 0.175 mM) [Perez-Perez 2005]; 4-(5-methyl-2,4-dioxo-3,4-dihydropyrimidin-1(2H)-yl)-N-[2-oxo-2-(tritylamino)ethyl]butanamide (IC50: 0.191 mM) [Perez-Perez 2005]; 5-(E)-(2-bromovinyl)-1-[(2Z)-4-(trityloxy)but-2-en-1-yl]-uracil (IC50: above 0.5 mM) [Perez-Perez 2005]
Inhibitors (-) in Human alphaherpesvirus 1: 5-ethyl-1-[(2Z)-4-(trityloxy)but-2-en-1-yl]-uracil (IC50: above 0.5 mM) [Perez-Perez 2005]; 5-iodo-1-[(2Z)-4-(trityloxy)but-2-en-1-yl]-uracil (IC50: 0.048 mM) [Perez-Perez 2005]; 5-methyl-1-[(2E)-4-(trityloxy)but-2-en-1-yl]pyrimidine-2,4(1H,3H)-dione (IC50: 0.003 mM) [Perez-Perez 2005]; 5-methyl-1-[(2Z)-4-(4-methylpiperazin-1-yl)but-2-en-1-yl]pyrimidine-2,4(1H,3H)-dione (IC50: 0.491 mM) [Perez-Perez 2005]; 5-methyl-1-[(2Z)-4-(tritylamino)but-2-en-1-yl]pyrimidine-2,4(1H,3H)-dione (IC50: 0.0023 mM) [Perez-Perez 2005]; 5-methyl-1-[(2Z)-4-(trityloxy)but-2-en-1-yl]-cytosine (IC50: above 0.5 mM) [Perez-Perez 2005]; 5-methyl-1-[(2Z)-4-(trityloxy)but-2-en-1-yl]pyrimidine-2,4(1H,3H)-dione (IC50: 0.045 mM) [Perez-Perez 2005]; 5-methyl-1-[4-(trityloxy)but-2-yn-1-yl]pyrimidine-2,4(1H,3H)-dione (IC50: 0.0031 mM) [Perez-Perez 2005]; 5-methyl-1-[4-(trityloxy)butyl]pyrimidine-2,4(1H,3H)-dione (IC50: 0.01 mM) [Perez-Perez 2005]; 6-(5-methyl-2,4-dioxo-3,4-dihydropyrimidin-1(2H)-yl)-N-tritylhexanamide (IC50: 0.0034 mM) [Perez-Perez 2005]; 9-[(2Z)-4-(trityloxy)but-2-en-1-yl]-guanine (IC50: above 0.5 mM) [Perez-Perez 2005]; N-(2-cyanoethyl)-4-(5-methyl-2,4-dioxo-3,4-dihydropyrimidin-1(2H)-yl)butanamide (IC50: above 0.5 mM) [Perez-Perez 2005]; N-(2-cyanoethyl)-6-(5-methyl-2,4-dioxo-3,4-dihydropyrimidin-1(2H)-yl)hexanamide (IC50: above 0.5 mM) [Perez-Perez 2005]; N-(2-[[cyano(phenyl)methyl]amino]-2-oxoethyl)-4-(5-methyl-2,4-dioxo-3,4-dihydropyrimidin-1(2H)-yl)butanamide (IC50: above 0.5 mM) [Perez-Perez 2005]; N-(cyanomethyl)-6-(5-methyl-2,4-dioxo-3,4-dihydropyrimidin-1(2H)-yl)hexanamide (IC50: above 0.5 mM) [Perez-Perez 2005]; N-(diphenylmethyl)-4-(5-methyl-2,4-dioxo-3,4-dihydropyrimidin-1(2H)-yl)butanamide (IC50: above 0.5 mM) [Perez-Perez 2005]; N-(diphenylmethyl)-6-(5-methyl-2,4-dioxo-3,4-dihydropyrimidin-1(2H)-yl)hexanamide (IC50: 0.043 mM) [Perez-Perez 2005]; N-[(2Z)-4-(5-methyl-2,4-dioxo-3,4-dihydropyrimidin-1(2H)-yl)but-2-en-1-yl]-2,2-diphenylacetamide (IC50: 0.115 mM) [Perez-Perez 2005]; N-[(2Z)-4-(5-methyl-2,4-dioxo-3,4-dihydropyrimidin-1(2H)-yl)but-2-en-1-yl]-3-(trifluoromethyl)benzamide (IC50: 0.072 mM) [Perez-Perez 2005]; N-[(2Z)-4-(5-methyl-2,4-dioxo-3,4-dihydropyrimidin-1(2H)-yl)but-2-en-1-yl]-9H-xanthene-9-carboxamide (IC50: 0.131 mM) [Perez-Perez 2005]; N-[2-[(diphenylmethyl)amino]-2-oxoethyl]-4-(5-methyl-2,4-dioxo-3,4-dihydropyrimidin-1(2H)-yl)butanamide (IC50: above 0.5 mM) [Perez-Perez 2005]; N-[cyano(phenyl)methyl]-4-(5-methyl-2,4-dioxo-3,4-dihydropyrimidin-1(2H)-yl)butanamide (IC50: 0.495 mM) [Perez-Perez 2005]
Inhibitors (-) in Human alphaherpesvirus 1: N-[cyano(phenyl)methyl]-6-(5-methyl-2,4-dioxo-3,4-dihydropyrimidin-1(2H)-yl)hexanamide (IC50: 0.275 mM) [Perez-Perez 2005]; N3-methyl-1-[(2Z)-4-(trityloxy)but-2-en-1-yl]-thymine (IC50: above 0.5 mM) [Perez-Perez 2005]; 1-(3,4-dichlorobenzyl)-3-[[(2R,3S,5S)-3-hydroxy-5-(5-methyl-2,4-dioxo-3,4-dihydropyrimidin-1(2H)-yl)tetrahydrofuran-2-yl]methyl]thiourea [Balzarini 2009]; 1-(3,4-dichlorophenyl)-3-[[(2R,3S,5S)-3-hydroxy-5-(5-methyl-2,4-dioxo-3,4-dihydropyrimidin-1(2H)-yl)tetrahydrofuran-2-yl]methyl]thiourea [Balzarini 2009]; 1-benzyl-3-[[(2R,3S,5S)-3-hydroxy-5-(5-methyl-2,4-dioxo-3,4-dihydropyrimidin-1(2H)-yl)tetrahydrofuran-2-yl]methyl]thiourea [Balzarini 2009]; 1-[4-chloro-3-(trifluoromethyl)phenyl]-3-[(2S,5R)-2-(hydroxymethyl)-5-(5-methyl-2,4-dioxo-3,4-dihydropyrimidin-1(2H)-yl)tetrahydrofuran-3-yl]thiourea [Balzarini 2009]; 1-[4-chloro-3-(trifluoromethyl)phenyl]-3-[(2S,5R)-2-(hydroxymethyl)-5-(5-methyl-2,4-dioxo-3,4-dihydropyrimidin-1(2H)-yl)tetrahydrofuran-3-yl]urea [Balzarini 2009]; 1-[4-chloro-3-(trifluoromethyl)phenyl]-3-[[(2R,3S,5S)-3-hydroxy-5-(5-methyl-2,4-dioxo-3,4-dihydropyrimidin-1(2H)-yl)tetrahydrofuran-2-yl]methyl]thiourea [Balzarini 2009]; 1-[[(2R,3S,5S)-3-hydroxy-5-(5-methyl-2,4-dioxo-3,4-dihydropyrimidin-1(2H)-yl)tetrahydrofuran-2-yl]methyl]-3-phenylthiourea [Balzarini 2009]; 3'-([[(4-chlorophenyl)carbamothioyl]amino]methyl)-3'-deoxythymidine [Balzarini 2009]; 3'-deoxy-3'-([[(3,4-dichlorophenyl)carbamothioyl]amino]methyl)thymidine [Balzarini 2009]; 3'-deoxy-3'-([[(4-methoxyphenyl)carbamothioyl]amino]methyl)thymidine [Balzarini 2009]; 3'-deoxy-3'-([[(4-methylphenyl)carbamothioyl]amino]methyl)thymidine [Balzarini 2009]; 3'-[([[4-(benzyloxy)phenyl]carbamothioyl]amino)methyl]-3'-deoxythymidine [Balzarini 2009]; 3'-[([[4-chloro-3-(trifluoromethyl)phenyl]carbamothioyl]amino)methyl]-3'-deoxythymidine [Balzarini 2009]; 5'-deoxy-5'-[(tricyclo[3.3.1.13,7]dec-1-ylcarbamothioyl)amino]thymidine [Balzarini 2009]; 5'-deoxy-5'-[[(diphenylmethyl)carbamothioyl]amino]thymidine [Balzarini 2009]; acyclovir H-phosphonate [Stepanenko 2011]
IC50 in Human alphaherpesvirus 1: 0.0012 mM for 1-[3-hydroxy-4-(trityloxy)butyl]-5-methylpyrimidine-2,4(1H,3H)-dione (IC50: 0.0012 mM) [Perez-Perez 2005]; 0.0023 mM for 5-methyl-1-[(2Z)-4-(tritylamino)but-2-en-1-yl]pyrimidine-2,4(1H,3H)-dione (IC50: 0.0023 mM) [Perez-Perez 2005]; 0.003 mM for 5-methyl-1-[(2E)-4-(trityloxy)but-2-en-1-yl]pyrimidine-2,4(1H,3H)-dione (IC50: 0.003 mM) [Perez-Perez 2005]; 0.0031 mM for 5-methyl-1-[4-(trityloxy)but-2-yn-1-yl]pyrimidine-2,4(1H,3H)-dione (IC50: 0.0031 mM) [Perez-Perez 2005]; 0.0034 mM for 6-(5-methyl-2,4-dioxo-3,4-dihydropyrimidin-1(2H)-yl)-N-tritylhexanamide (IC50: 0.0034 mM) [Perez-Perez 2005]; 0.0035 mM for 1-[(2Z)-4-(dibenzylamino)but-2-en-1-yl]-5-methylpyrimidine-2,4(1H,3H)-dione (IC50: 0.0035 mM) [Perez-Perez 2005]; 0.01 mM for 5-methyl-1-[4-(trityloxy)butyl]pyrimidine-2,4(1H,3H)-dione (IC50: 0.01 mM) [Perez-Perez 2005]; 0.013 mM for 1-[2,3-dihydroxy-4-(trityloxy)butyl]-5-methylpyrimidine-2,4(1H,3H)-dione (IC50: 0.013 mM) [Perez-Perez 2005]; 0.043 mM for N-(diphenylmethyl)-6-(5-methyl-2,4-dioxo-3,4-dihydropyrimidin-1(2H)-yl)hexanamide (IC50: 0.043 mM) [Perez-Perez 2005]; 0.045 mM for 5-methyl-1-[(2Z)-4-(trityloxy)but-2-en-1-yl]pyrimidine-2,4(1H,3H)-dione (IC50: 0.045 mM) [Perez-Perez 2005]; 0.048 mM for 5-iodo-1-[(2Z)-4-(trityloxy)but-2-en-1-yl]-uracil (IC50: 0.048 mM) [Perez-Perez 2005]; 0.057 mM for 1-[(2Z)-4-(benzylamino)but-2-en-1-yl]-5-methylpyrimidine-2,4(1H,3H)-dione (IC50: 0.057 mM) [Perez-Perez 2005]; 0.072 mM for N-[(2Z)-4-(5-methyl-2,4-dioxo-3,4-dihydropyrimidin-1(2H)-yl)but-2-en-1-yl]-3-(trifluoromethyl)benzamide (IC50: 0.072 mM) [Perez-Perez 2005]; 0.115 mM for N-[(2Z)-4-(5-methyl-2,4-dioxo-3,4-dihydropyrimidin-1(2H)-yl)but-2-en-1-yl]-2,2-diphenylacetamide (IC50: 0.115 mM) [Perez-Perez 2005]; 0.119 mM for 2-biphenyl-4-yl-N-[(2Z)-4-(5-methyl-2,4-dioxo-3,4-dihydropyrimidin-1(2H)-yl)but-2-en-1-yl]acetamide (IC50: 0.119 mM) [Perez-Perez 2005]; 0.131 mM for N-[(2Z)-4-(5-methyl-2,4-dioxo-3,4-dihydropyrimidin-1(2H)-yl)but-2-en-1-yl]-9H-xanthene-9-carboxamide (IC50: 0.131 mM) [Perez-Perez 2005]; 0.175 mM for 4-(5-methyl-2,4-dioxo-3,4-dihydropyrimidin-1(2H)-yl)-N-tritylbutanamide (IC50: 0.175 mM) [Perez-Perez 2005]; 0.18 mM for 1-[(2Z)-4-(4-benzylpiperazin-1-yl)but-2-en-1-yl]-5-methylpyrimidine-2,4(1H,3H)-dione (IC50: 0.18 mM) [Perez-Perez 2005]; 0.191 mM for 4-(5-methyl-2,4-dioxo-3,4-dihydropyrimidin-1(2H)-yl)-N-[2-oxo-2-(tritylamino)ethyl]butanamide (IC50: 0.191 mM) [Perez-Perez 2005]; 0.198 mM for 2-(4-chlorophenyl)-N-[(2Z)-4-(5-methyl-2,4-dioxo-3,4-dihydropyrimidin-1(2H)-yl)but-2-en-1-yl]acetamide (IC50: 0.198 mM) [Perez-Perez 2005]
IC50 in Human alphaherpesvirus 1: 0.224 mM for 1-[(2Z)-4-hydroxybut-2-en-1-yl]-5-methylpyrimidine-2,4(1H,3H)-dione (IC50: 0.224 mM) [Perez-Perez 2005]; 0.275 mM for N-[cyano(phenyl)methyl]-6-(5-methyl-2,4-dioxo-3,4-dihydropyrimidin-1(2H)-yl)hexanamide (IC50: 0.275 mM) [Perez-Perez 2005]; 0.281 mM for (2Z)-4-(5-methyl-2,4-dioxo-3,4-dihydropyrimidin-1(2H)-yl)but-2-en-1-yl diphenylacetate (IC50: 0.281 mM) [Perez-Perez 2005]; 0.42 mM for (2Z)-4-(5-methyl-2,4-dioxo-3,4-dihydropyrimidin-1(2H)-yl)but-2-en-1-yl heptanoate (IC50: 0.42 mM) [Perez-Perez 2005]; 0.491 mM for 5-methyl-1-[(2Z)-4-(4-methylpiperazin-1-yl)but-2-en-1-yl]pyrimidine-2,4(1H,3H)-dione (IC50: 0.491 mM) [Perez-Perez 2005]; 0.495 mM for N-[cyano(phenyl)methyl]-4-(5-methyl-2,4-dioxo-3,4-dihydropyrimidin-1(2H)-yl)butanamide (IC50: 0.495 mM) [Perez-Perez 2005]; 0.5 mM for 5-(E)-(2-bromovinyl)-1-[(2Z)-4-(trityloxy)but-2-en-1-yl]-uracil (IC50: above 0.5 mM) [Perez-Perez 2005]; 0.5 mM for 9-[(2Z)-4-(trityloxy)but-2-en-1-yl]-guanine (IC50: above 0.5 mM) [Perez-Perez 2005]; 0.5 mM for 5-methyl-1-[(2Z)-4-(trityloxy)but-2-en-1-yl]-cytosine (IC50: above 0.5 mM) [Perez-Perez 2005]; 0.5 mM for N3-methyl-1-[(2Z)-4-(trityloxy)but-2-en-1-yl]-thymine (IC50: above 0.5 mM) [Perez-Perez 2005]; 0.5 mM for 5-ethyl-1-[(2Z)-4-(trityloxy)but-2-en-1-yl]-uracil (IC50: above 0.5 mM) [Perez-Perez 2005]; 0.5 mM for 1-[(2Z)-4-(trityloxy)but-2-en-1-yl]-5,6-dihydrothymine (IC50: above 0.5 mM) [Perez-Perez 2005]; 0.5 mM for (2Z)-4-(5-methyl-2,4-dioxo-3,4-dihydropyrimidin-1(2H)-yl)but-2-en-1-yl pivalate (IC50: above 0.5 mM) [Perez-Perez 2005]; 0.5 mM for (2Z)-4-(5-methyl-2,4-dioxo-3,4-dihydropyrimidin-1(2H)-yl)but-2-en-1-yl 3,3-dimethylbutanoate (IC50: above 0.5 mM) [Perez-Perez 2005]; 0.5 mM for (2Z)-4-(5-methyl-2,4-dioxo-3,4-dihydropyrimidin-1(2H)-yl)but-2-en-1-yl dodecanoate (IC50: above 0.5 mM) [Perez-Perez 2005]; 0.5 mM for (2Z)-4-(5-methyl-2,4-dioxo-3,4-dihydropyrimidin-1(2H)-yl)but-2-en-1-yl benzoate (IC50: above 0.5 mM) [Perez-Perez 2005]; 0.5 mM for 1-[(2Z)-4-(benzyloxy)but-2-en-1-yl]-5-methylpyrimidine-2,4(1H,3H)-dione (IC50: above 0.5 mM) [Perez-Perez 2005]; 0.5 mM for N-(2-cyanoethyl)-4-(5-methyl-2,4-dioxo-3,4-dihydropyrimidin-1(2H)-yl)butanamide (IC50: above 0.5 mM) [Perez-Perez 2005]; 0.5 mM for N-(diphenylmethyl)-4-(5-methyl-2,4-dioxo-3,4-dihydropyrimidin-1(2H)-yl)butanamide (IC50: above 0.5 mM) [Perez-Perez 2005]; 0.5 mM for N-(2-[[cyano(phenyl)methyl]amino]-2-oxoethyl)-4-(5-methyl-2,4-dioxo-3,4-dihydropyrimidin-1(2H)-yl)butanamide (IC50: above 0.5 mM) [Perez-Perez 2005]
IC50 in Human alphaherpesvirus 1: 0.5 mM for N-[2-[(diphenylmethyl)amino]-2-oxoethyl]-4-(5-methyl-2,4-dioxo-3,4-dihydropyrimidin-1(2H)-yl)butanamide (IC50: above 0.5 mM) [Perez-Perez 2005]; 0.5 mM for N-(cyanomethyl)-6-(5-methyl-2,4-dioxo-3,4-dihydropyrimidin-1(2H)-yl)hexanamide (IC50: above 0.5 mM) [Perez-Perez 2005]; 0.5 mM for N-(2-cyanoethyl)-6-(5-methyl-2,4-dioxo-3,4-dihydropyrimidin-1(2H)-yl)hexanamide (IC50: above 0.5 mM) [Perez-Perez 2005]; 0.5 mM for (4E)-N-[cyano(phenyl)methyl]-6-(5-methyl-2,4-dioxo-3,4-dihydropyrimidin-1(2H)-yl)hex-4-enamide (IC50: above 0.5 mM) [Perez-Perez 2005]; 0.5 mM for (4E)-N-(diphenylmethyl)-6-(5-methyl-2,4-dioxo-3,4-dihydropyrimidin-1(2H)-yl)hex-4-enamide (IC50: above 0.5 mM) [Perez-Perez 2005]; 0.046 mM for 3'-[([[4-chloro-3-(trifluoromethyl)phenyl]carbamothioyl]amino)methyl]-3'-deoxythymidine [Balzarini 2009]; 0.087 mM for 3'-deoxy-3'-([[(3,4-dichlorophenyl)carbamothioyl]amino]methyl)thymidine [Balzarini 2009]; 0.195 mM for 1-[4-chloro-3-(trifluoromethyl)phenyl]-3-[(2S,5R)-2-(hydroxymethyl)-5-(5-methyl-2,4-dioxo-3,4-dihydropyrimidin-1(2H)-yl)tetrahydrofuran-3-yl]thiourea [Balzarini 2009]; 0.232 mM for 3'-[([[4-(benzyloxy)phenyl]carbamothioyl]amino)methyl]-3'-deoxythymidine [Balzarini 2009]; 0.335 mM for 1-[4-chloro-3-(trifluoromethyl)phenyl]-3-[(2S,5R)-2-(hydroxymethyl)-5-(5-methyl-2,4-dioxo-3,4-dihydropyrimidin-1(2H)-yl)tetrahydrofuran-3-yl]urea [Balzarini 2009]; 0.365 mM for 1-(3,4-dichlorobenzyl)-3-[[(2R,3S,5S)-3-hydroxy-5-(5-methyl-2,4-dioxo-3,4-dihydropyrimidin-1(2H)-yl)tetrahydrofuran-2-yl]methyl]thiourea [Balzarini 2009]; 0.392 mM for 5'-deoxy-5'-[(tricyclo[3.3.1.13,7]dec-1-ylcarbamothioyl)amino]thymidine [Balzarini 2009]; 0.4 mM for 3'-([[(4-chlorophenyl)carbamothioyl]amino]methyl)-3'-deoxythymidine [Balzarini 2009]; 0.422 mM for 1-(3,4-dichlorophenyl)-3-[[(2R,3S,5S)-3-hydroxy-5-(5-methyl-2,4-dioxo-3,4-dihydropyrimidin-1(2H)-yl)tetrahydrofuran-2-yl]methyl]thiourea [Balzarini 2009]; 0.444 mM for 3'-deoxy-3'-([[(4-methylphenyl)carbamothioyl]amino]methyl)thymidine [Balzarini 2009]; 0.472 mM for 1-[4-chloro-3-(trifluoromethyl)phenyl]-3-[[(2R,3S,5S)-3-hydroxy-5-(5-methyl-2,4-dioxo-3,4-dihydropyrimidin-1(2H)-yl)tetrahydrofuran-2-yl]methyl]thiourea [Balzarini 2009]; 0.5 mM for 3'-deoxy-3'-([[(4-methoxyphenyl)carbamothioyl]amino]methyl)thymidine (IC50 above 0.5 mM) [Balzarini 2009]; 0.5 mM for 1-[[(2R,3S,5S)-3-hydroxy-5-(5-methyl-2,4-dioxo-3,4-dihydropyrimidin-1(2H)-yl)tetrahydrofuran-2-yl]methyl]-3-phenylthiourea (IC50 above 0.5 mM) [Balzarini 2009]
IC50 in Human alphaherpesvirus 1: 0.5 mM for 5'-deoxy-5'-[[(diphenylmethyl)carbamothioyl]amino]thymidine (IC50 above 0.5 mM) [Balzarini 2009]; 0.5 mM for 1-benzyl-3-[[(2R,3S,5S)-3-hydroxy-5-(5-methyl-2,4-dioxo-3,4-dihydropyrimidin-1(2H)-yl)tetrahydrofuran-2-yl]methyl]thiourea (IC50 above 0.5 mM) [Balzarini 2009]
KM in Human alphaherpesvirus 1: 0.00023 mM for thymidine (mutant enzyme P12N/H13I, in 50 mM Tris/HCl, pH 8.0, 2.5 mM MgCl2, 10 mM dithiothreitol, 0.5 mM CHAPS, 3 mg/ml bovine serum albumin, at 37°C) [Balzarini 2009]; 0.00044 mM for thymidine (wild type enzyme, in 50 mM Tris/HCl, pH 8.0, 2.5 mM MgCl2, 10 mM dithiothreitol, 0.5 mM CHAPS, 3 mg/ml bovine serum albumin, at 37°C) [Balzarini 2009]; 0.0039 mM for thymidine (mutant enzyme P12N, in 50 mM Tris/HCl, pH 8.0, 2.5 mM MgCl2, 10 mM dithiothreitol, 0.5 mM CHAPS, 3 mg/ml bovine serum albumin, at 37°C) [Balzarini 2009]; 0.037 mM for thymidine (mutant enzyme H13I/Y127F, in 50 mM Tris/HCl, pH 8.0, 2.5 mM MgCl2, 10 mM dithiothreitol, 0.5 mM CHAPS, 3 mg/ml bovine serum albumin, at 37°C) [Balzarini 2009]; 0.263 mM for thymidine (mutant enzyme P12N/H13I/Y127F, in 50 mM Tris/HCl, pH 8.0, 2.5 mM MgCl2, 10 mM dithiothreitol, 0.5 mM CHAPS, 3 mg/ml bovine serum albumin, at 37°C) [Balzarini 2009]; 0.59 mM for thymidine (mutant enzyme P12N/Y127F, in 50 mM Tris/HCl, pH 8.0, 2.5 mM MgCl2, 10 mM dithiothreitol, 0.5 mM CHAPS, 3 mg/ml bovine serum albumin, at 37°C) [Balzarini 2009]; 0.612 mM for thymidine (mutant enzyme H13I, in 50 mM Tris/HCl, pH 8.0, 2.5 mM MgCl2, 10 mM dithiothreitol, 0.5 mM CHAPS, 3 mg/ml bovine serum albumin, at 37°C) [Balzarini 2009]
Variants in Human alphaherpesvirus 1: A175V (site-sirected mutagenesis, inactive mutant, mutation of residue 51 might in vivo be involved into generation of acyclovir resistance of HSV) [Frobert 2005]; D77N (site-sirected mutagenesis, mutant activity is slightly increased compared to the wild-type enzyme) [Frobert 2005]; E83K (site-sirected mutagenesis, inactive mutant, mutation of residue 51 might in vivo be involved into generation of acyclovir resistance of HSV) [Frobert 2005]; R51W (site-sirected mutagenesis, inactive mutant, mutation of residue 51 might in vivo be involved into generation of acyclovir resistance of HSV) [Frobert 2005]; the mutant HSV-1-thymidine kinase with a deletion of the first 45 amino acid residues is phenotypically the same as that of wild-type HSV-1-thymidine kinase in terms of the phosphorylation activity of thymidine kinase-associated anti-herpes virus drugs [Saijo 2008]; H13I (the mutant shows strongly increased Km compared to the wild type enzyme) [Balzarini 2009]; H13I/Y127F (the mutant shows increased Km compared to the wild type enzyme) [Balzarini 2009]; P12N (the mutant shows increased Km compared to the wild type enzyme) [Balzarini 2009]; P12N/H13I (the mutant shows decreased Km compared to the wild type enzyme) [Balzarini 2009]; P12N/H13I/Y127F (the mutant shows strongly increased Km compared to the wild type enzyme) [Balzarini 2009]; P12N/Y127F (the mutant shows strongly increased Km compared to the wild type enzyme) [Balzarini 2009]
Subunits in Human alphaherpesvirus 1: x * 43000, SDS-PAGE [Stepanenko 2011]; x * 42192, calculated from amino acid sequence [Stepanenko 2011]
Molecular weight in Human alphaherpesvirus 1: 42192 Da (x * 42192, calculated from amino acid sequence) [Stepanenko 2011]; 43000 Da (x * 43000, SDS-PAGE) [Stepanenko 2011]
pH optimum in Human alphaherpesvirus 1: 7.5 (assay at) [Frobert 2005]; 7.5-8.5 (for phosphorylation of thymidine) [Stepanenko 2011]
Temperature optimum in Human alphaherpesvirus 1: 37 °C (assay at) [Frobert 2005]
Storage in Human alphaherpesvirus 1: -20°C, enzyme in buffer containing 250 mM imidazole, several months, without noticeable loss of activity [Stepanenko 2011]; 4°C, enzyme in buffer containing 250 mM imidazole, 1 week, 50% loss of activity [Stepanenko 2011]
Cloning in Human alphaherpesvirus 1: expression of His-tagged wild-type and mutant enzymes in Escherichia coli strain BL21(DE3) [Frobert 2005]; expression in Escherichia coli [Perez-Perez 2005]; expressed in Escherichia coli ER2566 cells [Stepanenko 2011]
Purification in Human alphaherpesvirus 1: recombinant His-tagged wild-type and mutant enzymes from Escherichia coli strain BL21(DE3) by nickel affinity chromatography [Frobert 2005]; Ni-NTA column chromatography and HiTrap Q column chromatography [Stepanenko 2011]
Application in Human alphaherpesvirus 1: medicine (Hsv1-tk mutants are present in multiple ganglia of an immunocompromised patient with a history of chronic Acv(r) skin lesions. Mutations in the thymidine kinase gene of herpes simplex virus type 1 explain in most cases of the virus resistance to acyclvir treatment. Mutants arise independently under drug selection and establish latency in human sensory ganglia alone or together with the wild-type virus) [Wang 2007a]
Names used in Human alphaherpesvirus 1: TK [Frobert 2005]; UL23 [Stepanenko 2011]

Protein in Herpes simplex virus: type 1 [Sanderson 1988, Waldman 1983, Vogt 2000, Creuven 1996, Degreve 2000, Kokoris 2002, Gustafson 1998, Prota 2000, Rechtin 1995]; type 2; type 1 [Cheng 1976]; studied in [Champness 1998, Wild 1995, Brown 1995, Hinds 2000, Liu 1998, Mao 1995, Iqbal 2007, Desbouis 2007, Guskova 2011]
Substrates and products in Herpes simplex virus: ATP + thymidine -> ADP + dTMP (ATP can be substituted by GTP) [Waldman 1983]; ATP + thymidine -> ADP + dTMP (ATP can be substituted by dGTP) [Waldman 1983]; ATP + thymidine -> ADP + dTMP (ATP can be substituted by dCTP) [Waldman 1983]; ATP + thymidine -> ADP + dTMP (ATP can be substituted by dATP) [Waldman 1983]; ATP + thymidine -> ADP + dTMP [Cheng 1976, Degreve 2000, Kokoris 2002, Gustafson 1998, Hinds 2000, Prota 2000, Rechtin 1995]; ATP + acyclovir -> ? (poor substrate) [Champness 1998]; ATP + ganciclovir -> ? [Degreve 2000, Kokoris 2002, Hinds 2000]; ATP + lobucavir -> ? [Degreve 2000]; ATP + acyclovir -> ? [Kokoris 2002]; ATP + 2'-deoxycytidine -> ADP + 2'-deoxycytidine 5'-phosphate [Liu 1998]; ATP + 2'-deoxyuridine -> ADP + 2'-deoxyuridine 5'-phosphate [Liu 1998]; ATP + 3'-azidothymidine -> ? [Mao 1995]; ATP + 5-azido-3'-azido-2',3'-dideoxyuridine -> ADP + 5-azido-3'-azido-2',3'-dideoxyuridine 5'-monophosphate (product: photoaffinity analog of 3'-azidothymidine) [Mao 1995]; ATP + 2'-exo-methanocarba-thymidine -> ADP + 2'-exo-methanocarba-thymidine 5'-monophosphate (MCT) [Prota 2000]; ATP + (E)-5-(2-bromovinyl)-2'-deoxyuridine -> ? [Iqbal 2007]; ATP + aciclovir monophosphate -> ? [Iqbal 2007]; ATP + ganciclovir monophosphate -> ? [Iqbal 2007]
Metals and ions in Herpes simplex virus: Mg2+ (required) [Iqbal 2007]
Inhibitors (-) in Herpes simplex virus: acyclovir (syn. 9-[(2-hydroxyethoxy)methyl]guanine) [Waldman 1983]; iododeoxycytidine [Waldman 1983]; ammoniumsulfate (50% inhibition at 200 mM) [Cheng 1976]; structural requirements of bromine substituted 5-heteroaromatic 2'-deoxyuridines as antiviral agents [Creuven 1996]; 2'-exo-methanocarba-thymidine [Prota 2000]; 5-azido-2'-deoxyuridine (50% photoincorporation inhibition of wild-type enzyme at 0.003 mM, 50% photoincorporation inhibition of C336Y mutant at 0.05 mM) [Rechtin 1995]; 5-azido-2'-deoxyuridine-5'-monophosphate (50% photoincorporation inhibition of wild-type enzyme at 0.05 mM, 50% photoincorporation inhibition of C336Y mutant at 0.135 mM) [Rechtin 1995]; 5-bromovinyldeoxyuridine (50% photoincorporation inhibition of wild-type enzyme at 0.0015 mM, 50% photoincorporation inhibition of C336Y mutant above 0.025 mM) [Rechtin 1995]; acyclovir (50% photoincorporation inhibition of wild-type enzyme at 0.05 mM, 50% photoincorporation inhibition of C336Y mutant above 0.3 mM) [Rechtin 1995]; ATP (50% photoincorporation inhibition of wild-type enzyme at 0.15 mM, 50% photoincorporation inhibition of C336Y mutant above 1 mM) [Rechtin 1995]; thymidine (50% photoincorporation inhibition of wild-type enzyme at 0.003 mM, 50% photoincorporation inhibition of C336Y mutant at 0.05 mM) [Rechtin 1995]; thymidylate (50% photoincorporation inhibition of wild-type and C336Y mutant enzyme at 0.0125 mM) [Rechtin 1995]; aciclovir (competitive inhibitor) [Iqbal 2007]; synthesis of tricarbonyl rhenium and technetium complexes of a 5-carboxamide 5-ethyl-2'-deoxyuridine for selective inhibition of herpes simplex virus thymidine kinase [Desbouis 2007]
Ki in Herpes simplex virus: 0.014 mM for iododeoxycytidine (pH 7.8, 37°C) [Waldman 1983]; 0.3 mM for acyclovir (pH 7.8, 37°C) [Waldman 1983]; 0.011 mM for 2'-exo-methanocarba-thymidine (pH 7.2, wild-type) [Prota 2000]; 0.0515 mM for 2'-exo-methanocarba-thymidine (pH 7.2, Y101F mutant) [Prota 2000]
KM in Herpes simplex virus: 0.0006 mM for thymidine [Waldman 1983]; 0.118 mM for ATP [Waldman 1983]; 0.00038 mM for thymidine (37°C, wild-type) [Kokoris 2002]; 0.00095 mM for thymidine (37°C, mutant SR11) [Kokoris 2002]; 0.0013 mM for thymidine (37°C, mutant SR26) [Kokoris 2002]; 0.00264 mM for thymidine (37°C, mutant SR39) [Kokoris 2002]; 0.00333 mM for ganciclovir (37°C, mutant SR39) [Kokoris 2002]; 0.00337 mM for acyclovir (37°C, mutant SR26) [Kokoris 2002]; 0.0056 mM for acyclovir (37°C, mutant SR11) [Kokoris 2002]; 0.00614 mM for ganciclovir (37°C, mutant SR11) [Kokoris 2002]; 0.00979 mM for acyclovir (37°C, mutant SR39) [Kokoris 2002]; 0.01755 mM for ganciclovir (37°C, mutant SR26) [Kokoris 2002]; 0.0476 mM for ganciclovir (37°C, wild-type) [Kokoris 2002]; 0.417 mM for acyclovir (37°C, wild-type) [Kokoris 2002]; 0.0009 mM for thymidine (pH 7.6, 37°C, wild-type) [Hinds 2000]; 0.003 mM for thymidine (pH 7.6, 37°C, mutant Q125N) [Hinds 2000]; 0.02 mM for thymidine (pH 7.6, 37°C, mutant Q125E) [Hinds 2000]; 0.05 mM for ganciclovir (pH 7.6, 37°C, mutant Q125E) [Hinds 2000]; 0.069 mM for ganciclovir (pH 7.6, 37°C, wild-type) [Hinds 2000]; 0.473 mM for ganciclovir (pH 7.6, 37°C, mutant Q125N) [Hinds 2000]; 6 mM for thymidine (pH 7.6, 37°C, mutant Q125D) [Hinds 2000]; 0.0047 mM for deoxyuridine (pH 7.6) [Liu 1998]; 0.013 mM for ATP (pH 7.6, with deoxycytidine) [Liu 1998]; 0.021 mM for ATP (pH 7.6, with deoxyuridine) [Liu 1998]; 0.106 mM for deoxycytidine (pH 7.6) [Liu 1998]; 0.0002 mM for thymidine (pH 7.2, wild-type) [Prota 2000]; 0.0025 mM for thymidine (pH 7.2, Y101F mutant) [Prota 2000]; 0.0013 mM for thymidine (pH 7.6, 37°C, wild-type) [Rechtin 1995]; 0.0013 mM for ATP (pH 7.6, 37°C, mutant C336Y) [Rechtin 1995]; 0.01 mM for thymidine (pH 7.6, 37°C, mutant C336Y) [Rechtin 1995]; 0.03 mM for ATP (pH 7.6, 37°C, wild-type) [Rechtin 1995]; 0.011 mM for aciclovir monophosphate [Iqbal 2007]; 0.12 mM for ganciclovir monophosphate [Iqbal 2007]
kcat in Herpes simplex virus: 0.000283 s-1 for acyclovir (37°C, mutant SR26) [Kokoris 2002]; 0.000433 s-1 for acyclovir (37°C, mutant SR39) [Kokoris 2002]; 0.000467 s-1 for acyclovir (37°C, mutant SR11) [Kokoris 2002]; 0.0035 s-1 for ganciclovir (37°C, mutant SR39) [Kokoris 2002]; 0.0056 s-1 for ganciclovir (37°C, mutant SR11) [Kokoris 2002]; 0.0062 s-1 for thymidine (37°C, mutant SR26) [Kokoris 2002]; 0.007 s-1 for thymidine (37°C, mutant SR11) [Kokoris 2002]; 0.0089 s-1 for ganciclovir (37°C, mutant SR26) [Kokoris 2002]; 0.015 s-1 for acyclovir (37°C, wild-type) [Kokoris 2002]; 0.017 s-1 for thymidine (37°C, mutant SR39) [Kokoris 2002]; 0.1 s-1 for ganciclovir (37°C, wild-type) [Kokoris 2002]; 0.46 s-1 for thymidine (37°C, wild-type) [Kokoris 2002]; 0.003 s-1 for thymidine (pH 7.6, 37°C, mutant Q125N) [Hinds 2000]; 0.04 s-1 for ganciclovir (pH 7.6, 37°C, mutant Q125N) [Hinds 2000]; 0.06 s-1 for thymidine (pH 7.6, 37°C, wild-type) [Hinds 2000]; 0.08 s-1 for ganciclovir (pH 7.6, 37°C, mutant Q125E) [Hinds 2000]; 0.11 s-1 for thymidine (pH 7.6, 37°C, mutant Q125D) [Hinds 2000]; 0.13 s-1 for thymidine (pH 7.6, 37°C, mutant Q125E) [Hinds 2000]; 0.47 s-1 for ganciclovir (pH 7.6, 37°C, wild-type) [Hinds 2000]; 1.3 s-1 for deoxyuridine (pH 7.6) [Liu 1998]; 1.4 s-1 for deoxycytidine (pH 7.6) [Liu 1998]; 0.0253 s-1 for (E)-5-(2-bromovinyl)-2'-deoxyuridine (determined by capillary electrophoresis method) [Iqbal 2007]; 0.0272 s-1 for ganciclovir monophosphate (determined by capillary electrophoresis method) [Iqbal 2007]; 0.238 s-1 for aciclovir monophosphate (determined by capillary electrophoresis method) [Iqbal 2007]
Specific activity in Herpes simplex virus: 0.014 µmol/min/mg [Sanderson 1988]; 0.13 µmol/min/mg [Waldman 1983]; 0.46 µmol/min/mg [Liu 1998]; 0.089 µmol/min/mg [Rechtin 1995]
Function in Herpes simplex virus: malfunction (a mutation in the thymidine kinase gene results in a shortened enzyme incapable of E-5-(2-bromovinyl)-2'-deoxyuridine phosphorylating) [Guskova 2011]
Localisation in Herpes simplex virus: cytoplasm [Cheng 1976]; nucleus [Cheng 1976]
Variants in Herpes simplex virus: Q125N (binding mode of thymidine or polypeptide backbone conformation is not altered) [Vogt 2000]; A167Y (heavily reduced ability to phosphorylate pyrimidine nucleosides, ability to phosphorylate ganciclovir and lobucavir is reduced 2fold) [Degreve 2000]; Q125D (increased Km for thymidine) [Hinds 2000]; Q125E (increased Km for thymidine) [Hinds 2000]; Q125N (increased Km for thymidine and ganciclovir) [Hinds 2000]; Y101F (12fold increased Km for thymidine) [Prota 2000]; C336Y (acyclovir resistant, mutation affects ATP binding site) [Rechtin 1995]

References:
[Sanderson 1988] Sanderson, M.R.; Freemont, P.S.; Murthy, H.M.K.; Krane, J.F.; Summers, W.C.; Steitz, T.A. Purification and crystallization of thymidine kinase from herpes simplex virus type 1 (1988), J. Mol. Biol., 202, 917-919.
[Waldman 1983] Waldman, A.S.; Haeusslein, E.; Milman, G. Purification and characterization of herpes simplex virus (type 1) thymidine kinase produced in Escherichia coli by a high efficiency expression plasmid utilizing a lambda PL promoter and cI857 temperature-sensitive repressor (1983), J. Biol. Chem., 258, 11571-11575.
[Cheng 1976] Cheng, Y.C.; Ostrander, M. Deoxythymidine kinase induced in HeLa TK- cells by Herpes simplex virus type I and type II. II. Purification and characterization (1976), J. Biol. Chem., 251, 2605-2610.
[Vogt 2000] Vogt, J.; Perozzo, R.; Pautsch, A.; Prota, A.; Schelling, P.; Pilger, B.; Folkers, G.; Scapozza, L.; Schulz, G.E. Nucleoside binding site of herpes simplex type 1 thymidine kinase analyzed by X-ray crystallography (2000), Proteins, 41, 545-553.
[Champness 1998] Champness, J.N.; Bennett, M.S.; Wien, F.; Visse, R.; Summers, W.C.; Herdewijn, P.; de Clerq, E.; Ostrowski, T.; Jarvest, R.L.; Sanderson, M.R. Exploring the active site of herpes simplex virus type-1 thymidine kinase by X-ray crystallography of complexes with acyclovir and other ligands (1998), Proteins, 32, 350-361.
[Wild 1995] Wild, K.; Bohner, T.; Aubry, A.; Folkers, G.; Schulz, G.E. The three-dimensional structure of thymidine kinase from herpes simplex virus type 1 (1995), FEBS Lett., 368, 289-292.
[Brown 1995] Brown, D.G.; Visse, R.; Sandhu, G.; Davies, A.; Rizkallah, P.J.; Melitz, C.; Summers, W.C.; Sanderson, M.R. Crystal structures of the thymidine kinase from herpes simplex virus type-1 in complex with deoxythymidine and ganciclovir (1995), Nat. Struct. Biol., 2, 876-881.
[Creuven 1996] Creuven, I.; Evrard, C.; Olivier, A.; Evrard, G.; Van Aerschot, A.; Wigerinck, P.; Herdewijn, P.; Durant, F. Relationship between structural properties and affinity for Herpes simplex virus type 1 thymidine kinase of bromine substituted 5-heteroaromatic 2'-deoxyuridines (1996), Antiviral Res., 30, 63-74.
[Degreve 2000] Degreve, B.; Esnouf, R.; De Clercq, E.; Balzarini, J. Selective abolishment of pyrimidine nucleoside kinase activity of herpes simplex virus type 1 thymidine kinase by mutation of alanine-167 to tyrosine (2000), Mol. Pharmacol., 58, 1326-1332.
[Kokoris 2002] Kokoris, M.S.; Black, M.E. Characterization of herpes simplex virus type 1 thymidine kinase mutants engineered for improved ganciclovir or acyclovir activity (2002), Protein Sci., 11, 2267-2272.
[Gustafson 1998] Gustafson, E.A.; Chillemi, A.C.; Sage, D.R.; Fingeroth, J.D. The Epstein-Barr virus thymidine kinase does not phosphorylate ganciclovir or acyclovir and demonstrates a narrow substrate specificity compared to the herpes simplex virus type 1 thymidine kinase (1998), Antimicrob. Agents Chemother., 42, 2923-2931.
[Hinds 2000] Hinds, T.A.; Compadre, C.; Hurlburt, B.K.; Drake, R.R. Conservative mutations of glutamine-125 in Herpes simplex virus type 1 thymidine kinase result in a Ganciclovir kinase with minimal deoxypyrimidine kinase activities (2000), Biochemistry, 39, 4105-4111.
[Liu 1998] Liu, Y.; Santi, D.V. A continuous spectrophotometric assay for thymidine and deoxycytidine kinases (1998), Anal. Biochem., 264, 259-262.
[Mao 1995] Mao, F.; Rechtin, T.M.; Jones, R.; Cantu, A.A.; Anderson, L.S.; Radominska, A.; Moyer, M.P.; Drake, R.R. Synthesis of a photoaffinity analog of 3'-azidothymidine, 5-azido-3'-azido-2',3'-dideoxyuridine. Interactions with herpes virus thymidine kinase and cellular enzymes (1995), J. Biol. Chem., 270, 13660-13664.
[Prota 2000] Prota, A.; Vogt, J.; Pilger, B.; Perozzo, R.; Wurth, C.; Marquez, V.E.; Russ, P.; Schulz, G.E.; Folkers, G.; Scapozza, L. Kinetics and crystal structure of the wild-type and the engineered Y101F mutant of Herpes simplex virus type 1 thymidine kinase interacting with (North)-methanocarba-thymidine (2000), Biochemistry, 39, 9597-9603.
[Rechtin 1995] Rechtin, T.M.; Black, M.E.; Mao, F.; Lewis, M.L.; Drake, R.R. Purification and photoaffinity labeling of herpes simplex virus type-1 thymidine kinase (1995), J. Biol. Chem., 270, 7055-7060.
[Frobert 2005] Frobert, E.; Ooka, T.; Cortay, J.C.; Lina, B.; Thouvenot, D.; Morfin, F. Herpes simplex virus thymidine kinase mutations associated with resistance to acyclovir: a site-directed mutagenesis study (2005), Antimicrob. Agents Chemother., 49, 1055-1059.
[Prichard 2006] Prichard, M.N.; Williams, A.D.; Keith, K.A.; Harden, E.A.; Kern, E.R. Distinct thymidine kinases encoded by cowpox virus and herpes simplex virus contribute significantly to the differential antiviral activity of nucleoside analogs (2006), Antiviral Res., 71, 1-6.
[Perez-Perez 2005] Perez-Perez, M.J.; Hernandez, A.I.; Priego, E.M.; Rodriguez-Barrios, F.; Gago, F.; Camarasa, M.J.; Balzarini, J. Mitochondrial thymidine kinase inhibitors (2005), Curr. Top. Med. Chem., 5, 1205-1219.
[Wang 2007a] Wang, K.; Mahalingam, G.; Hoover, S.E.; Mont, E.K.; Holland, S.M.; Cohen, J.I.; Straus, S.E. Diverse herpes simplex virus type 1 thymidine kinase mutants in individual human neurons and Ganglia (2007), J. Virol., 81, 6817-6826.
[Saijo 2008] Saijo, M.; Suzutani, T.; Mizuta, K.; Kurane, I.; Morikawa, S. Characterization and susceptibility to antiviral agents of herpes simplex virus type 1 containing a unique thymidine kinase gene with an amber codon between the first and the second initiation codons (2008), Arch. Virol., 153, 303-314.
[Iqbal 2007] Iqbal, J.; Scapozza, L.; Folkers, G.; Mueller, C.E. Development and validation of a capillary electrophoresis method for the characterization of herpes simplex virus type 1 (HSV-1) thymidine kinase substrates and inhibitors (2007), J. Chromatogr. B, 846, 281-290.
[Desbouis 2007] Desbouis, D.; Schubiger, P.A.; Schibli, R. Synthesis of tricarbonyl rhenium and technetium complexes of a 5-carboxamide 5-ethyl-2-deoxyuridine for selective inhibition of herpes simplex virus thymidine kinase 1 (2007), J. Organomet. Chem., 692, 1340-1347.
[Balzarini 2009] Balzarini, J.; Van Daele, I.; Negri, A.; Solaroli, N.; Karlsson, A.; Liekens, S.; Gago, F.; Van Calenbergh, S. Human mitochondrial thymidine kinase is selectively inhibited by 3-thiourea derivatives of beta-thymidine: identification of residues crucial for both inhibition and catalytic activity (2009), Mol. Pharmacol., 75, 1127-1136.
[Stepanenko 2011] Stepanenko, V.; Esipov, R.; Miroshnikov, A.; Andronova, V.; Galegov, G.; Yasko, M.; Guskova, A.; Skoblov, A.; Skoblov, Y. Cloning, expression, isolation, and properties of thymidine kinase from herpes simplex virus type 1, strain L2 (2011), Russ. J. Bioorg. Chem., 37, 436-440.
[Guskova 2011] Guskova, A.; Skoblov, M.; Andronova, V.; Galegov, G.; Kochetkov, S.; Skoblov, Y. Enzymatic activity of thymidine kinases of a herpes simplex virus strains resistant to acyclovir H-phosphonates (2011), Russ. J. Bioorg. Chem., 37, 560-563.